Biosynthesis of amicoumacins D, amicoumacins E, lipoamides D, lipoamides E and 1 more in Bacillus  subtilis  fmb60 (part 8 of 10)

Organism: Bacillus  subtilis  fmb60 (NCBI taxon 1423)
Biosynthetic class: NRPS, Type I; PKS, Type I
Locus: LYMC01000002.1. Evidence linking the locus to the compound: Heterologous expression [doi:10.3390/molecules26071892, PMID 33810551]
Annotation: completeness complete, quality high, entry pending.

The predicted BGCs had seq. similarity with the BGC of B. subtilis subsp. inaquosorum KCTC 13,429 (91%) and the biosynthetic genes of xenocoumcin (28%). GenBank = OEI73253.1 - OEI73267.1

Compounds
- amicoumacins D: C21H28N2O7, 420.1900 Da; SMILES O=C1OC(C(CC(C)C)NC(C(C(C(CC2)NC2=O)O)O)=O)CC3=C1C(O)=CC=C3; structure evidence: NMR [doi:10.3390/molecules26071892]
- amicoumacins E: C26H34N2O9, 518.2300 Da; SMILES O=C1OC(C(CC(C)C)NC(C(C(C2NC(C)C(OC(C)=O)(C)C23)OC3=O)O)=O)CC4=C1C(O)=CC=C4; structure evidence: NMR [doi:10.3390/molecules26071892]
- lipoamides D: C17H32N2O4, 328.2400 Da; SMILES OC(C(CC(N)=O)NC(CCCCCCCCC(C)CC)=O)=O; structure evidence: NMR [doi:10.3390/molecules26071892]
- lipoamides E: C16H30N2O4, 314.2200 Da; SMILES OC(C(CC(N)=O)NC(CCCCCCCC(C)CC)=O)=O; structure evidence: NMR [doi:10.3390/molecules26071892]
- lipoamides F: C18H34N2O4, 342.2500 Da; SMILES OC(C(CC(N)=O)NC(CCCCCCCCCC(C)CC)=O)=O; structure evidence: NMR [doi:10.3390/molecules26071892]

- BG616_14715 (OEI75398.1): isochorismate synthase. predicted role: biosynthetic, additional; domains EntC
- BG616_14720 (OEI75399.1): hypothetical protein
- BG616_14725 (OEI75400.1): UTP--glucose-1-phosphate uridylyltransferase. predicted role: biosynthetic, additional; domains NTP_transf_3
- BG616_14730 (OEI75401.1): UDP-glucose 6-dehydrogenase. predicted role: biosynthetic, additional
- BG616_14735 (OEI75402.1): UDP-glucose 4-epimerase. predicted role: biosynthetic, additional; domain order NAD_binding_4
- BG616_14740 (OEI75403.1): glycosyl transferase. predicted role: biosynthetic, additional; domains Glycos_transf_1
- BG616_14745 (OEI75404.1): hypothetical protein
- BG616_14750 (OEI75405.1): spore coat protein
- BG616_14755 (OEI75406.1): glycosyl transferase. predicted role: biosynthetic, additional; domains Glycos_transf_1
- BG616_14760 (OEI75407.1): spore coat protein. predicted role: biosynthetic, additional; domains APH
- BG616_14765 (OEI75408.1): hypothetical protein
- BG616_14770 (OEI75409.1): glycogen phosphorylase
- BG616_14775 (OEI75410.1): starch synthase. predicted role: biosynthetic, additional; domains Glycos_transf_1
- BG616_14780 (OEI76665.1): glucose-1-phosphate adenylyltransferase subunit GlgD. predicted role: biosynthetic, additional
- BG616_14785 (OEI75411.1): glucose-1-phosphate adenylyltransferase. predicted role: biosynthetic, additional; domains NTP_transf_3
- BG616_14790 (OEI75412.1): 1,4-alpha-glucan branching enzyme. predicted role: biosynthetic, additional; domains CBM_48, Alpha-amylase, Alpha-amylase_C
- BG616_14915: hypothetical protein
- BG616_14920 (OEI75413.1): energy-coupled thiamine transporter ThiT
- BG616_14925 (OEI75414.1): GNAT family N-acetyltransferase
- BG616_14930 (OEI75415.1): flotillin
- BG616_14935 (OEI75416.1): hypothetical protein
- BG616_14940 (OEI75417.1): hypothetical protein
- BG616_14945 (OEI75418.1): molybdenum cofactor sulfurase
- BG616_14950 (OEI76666.1): alcohol dehydrogenase. predicted role: biosynthetic, additional; domains Fe-ADH
- BG616_14955 (OEI75419.1): betaine-aldehyde dehydrogenase. predicted role: biosynthetic, additional; domains Aldedh
- BG616_14960 (OEI75420.1): transcriptional regulator
- BG616_14965 (OEI75421.1): hypothetical protein
- BG616_14970 (OEI75422.1): potassium transporter Trk
- BG616_14975 (OEI75423.1): Ktr system potassium transporter B
- BG616_14980 (OEI75424.1): hypothetical protein
- BG616_14985 (OEI75425.1): glycosyl transferase
- BG616_14990 (OEI75426.1): MFS transporter. predicted role: transport
- BG616_14995 (OEI75427.1): cysteine dioxygenase
- BG616_15000 (OEI75428.1): hypothetical protein
- BG616_15005 (OEI75429.1): hypothetical protein
- BG616_15010 (OEI75430.1): hypothetical protein
- BG616_15015 (OEI75431.1): hypothetical protein
- BG616_15020 (OEI75432.1): DNA-binding protein
- BG616_15025 (OEI75433.1): hypothetical protein
- BG616_15030 (OEI75434.1): hypothetical protein
- BG616_15035 (OEI76667.1): hypothetical protein
- BG616_15040 (OEI75435.1): N-acetylmuramoyl-L-alanine amidase
- BG616_15045 (OEI75436.1): phage holin
- BG616_15050 (OEI75437.1): protein xhlA
- BG616_15055 (OEI75438.1): hypothetical protein
- BG616_15060 (OEI75439.1): hypothetical protein
- BG616_15065 (OEI75440.1): hypothetical protein
- BG616_15070 (OEI75441.1): phage tail protein
- BG616_15075 (OEI75442.1): hypothetical protein
- BG616_15080 (OEI76668.1): hypothetical protein
- BG616_15085 (OEI75443.1): hypothetical protein
- BG616_15090 (OEI75444.1): alkaline phosphatase
- BG616_15095 (OEI75445.1): phage major tail protein, TP901-1 family
- BG616_15100 (OEI75446.1): phage tail protein
- BG616_15105 (OEI75447.1): hypothetical protein
- BG616_15110 (OEI75448.1): phage head-tail adapter protein
- BG616_15115 (OEI75449.1): hypothetical protein
- BG616_15120 (OEI75450.1): hypothetical protein
- BG616_15125 (OEI75451.1): hypothetical protein
- BG616_15130 (OEI75452.1): major capsid protein
- BG616_15135 (OEI75453.1): hypothetical protein
- BG616_15140 (OEI75454.1): hypothetical protein
- BG616_15145 (OEI75455.1): phage head morphogenesis protein
- BG616_15150 (OEI75456.1): phage portal protein
- BG616_15155 (OEI75457.1): terminase
- BG616_15160 (OEI75458.1): hypothetical protein
- BG616_15165 (OEI75459.1): hypothetical protein
- BG616_15170 (OEI75460.1): hypothetical protein
- BG616_15175 (OEI75461.1): hypothetical protein
- BG616_15180 (OEI75462.1): hypothetical protein
- BG616_15185 (OEI75463.1): hypothetical protein
- BG616_15190 (OEI75464.1): hypothetical protein
- BG616_15195 (OEI75465.1): hypothetical protein
- BG616_15200 (OEI75466.1): hypothetical protein
- BG616_15205 (OEI75467.1): hypothetical protein
- BG616_15210 (OEI75468.1): hypothetical protein
- BG616_15215 (OEI75469.1): DNA methyltransferase
- BG616_15220 (OEI75470.1): hypothetical protein
- BG616_15225 (OEI75471.1): hypothetical protein
- BG616_15230 (OEI75472.1): hypothetical protein
- BG616_15235 (OEI75473.1): hypothetical protein
- BG616_15240 (OEI75474.1): hypothetical protein
- BG616_15245 (OEI75475.1): hypothetical protein
- BG616_15250 (OEI75476.1): hypothetical protein
- BG616_15255 (OEI75477.1): hypothetical protein
- BG616_15260 (OEI75478.1): DNA-binding protein
- BG616_15265 (OEI75479.1): recombinase RecT
- BG616_15270 (OEI75480.1): hypothetical protein
- BG616_15275 (OEI75481.1): hypothetical protein
- BG616_15280 (OEI75482.1): hypothetical protein
- BG616_15285 (OEI75483.1): hypothetical protein
- BG616_15290 (OEI75484.1): transcriptional regulator
- BG616_15295 (OEI75485.1): antirepressor
- BG616_15300 (OEI75486.1): DNA-binding protein
- BG616_15305 (OEI75487.1): transcriptional regulator
- BG616_15310 (OEI75488.1): XRE family transcriptional regulator. predicted role: other
- BG616_15315 (OEI75489.1): hypothetical protein
- BG616_15320 (OEI75490.1): hypothetical protein
- BG616_15325 (OEI75491.1): phage portal protein
- BG616_15330 (OEI75492.1): integrase. predicted role: other
- BG616_15340 (OEI75493.1): undecaprenyl-diphosphatase
- BG616_15345 (OEI75494.1): AI-2E family transporter
- BG616_15350 (OEI75495.1): oxidoreductase. predicted role: biosynthetic, additional
- BG616_15355 (OEI75496.1): L-rhamnose isomerase
- BG616_15360 (OEI75497.1): L-rhamnose mutarotase
- BG616_15365 (OEI75498.1): rhamnulokinase. predicted role: biosynthetic, additional
- BG616_15370 (OEI75499.1): DeoR family transcriptional regulator
- BG616_15375: short-chain dehydrogenase
- BG616_15380 (OEI75500.1): chemotaxis protein. predicted role: other
- BG616_15385 (OEI75501.1): chemotaxis protein. predicted role: other
- BG616_15390 (OEI75502.1): chemotaxis protein. predicted role: other
- BG616_15395 (OEI75503.1): chemotaxis protein. predicted role: other
- BG616_15400 (OEI75504.1): protein-glutamine gamma-glutamyltransferase
- BG616_15405 (OEI75505.1): hypothetical protein
- BG616_15410 (OEI75506.1): hypothetical protein
- BG616_15415 (OEI75507.1): glucohydrolase. predicted role: biosynthetic, additional; domains Alpha-amylase
- BG616_15420 (OEI75508.1): hypothetical protein. predicted role: other
- BG616_15425 (OEI75509.1): peptidase
- BG616_15430 (OEI75510.1): hypothetical protein
- BG616_15435 (OEI75511.1): protein mistic
- BG616_15440 (OEI75512.1): potassium channel protein
- BG616_15445 (OEI75513.1): hypothetical protein
- BG616_15450 (OEI75514.1): hypothetical protein
- BG616_15455 (OEI75515.1): glucose-6-phosphate isomerase
- BG616_15460 (OEI75516.1): butanol dehydrogenase. predicted role: biosynthetic, additional; domains Fe-ADH
- BG616_15465 (OEI75517.1): butanol dehydrogenase. predicted role: biosynthetic, additional; domains Fe-ADH
- BG616_15470 (OEI75518.1): DUF378 domain-containing protein
- BG616_15475 (OEI75519.1): RNA-binding protein S1
- BG616_15480 (OEI75520.1): aromatic amino acid aminotransferase. predicted role: biosynthetic, additional; domain order Aminotran_1_2
- BG616_15485 (OEI75521.1): AsnC family transcriptional regulator. predicted role: regulatory
- BG616_15490 (OEI75522.1): hydrolase. predicted role: biosynthetic, additional; domain order Thioesterase
- BG616_15495 (OEI75523.1): hypothetical protein
- BG616_15500 (OEI75524.1): cystathionine beta-lyase. predicted role: biosynthetic, additional; domain order Aminotran_1_2
- BG616_15505 (OEI75525.1): two-component sensor histidine kinase. predicted role: regulatory
- BG616_15510 (OEI75526.1): kinase
- BG616_15515 (OEI75527.1): or 3'-5' exonuclease KapD
- BG616_15520 (OEI75528.1): hypothetical protein
- BG616_15525 (OEI76669.1): MFS transporter. predicted role: transport
- BG616_15530 (OEI76670.1): penicillin-binding protein
- BG616_15535 (OEI75529.1): hypothetical protein
- BG616_15540 (OEI75530.1): hypothetical protein
- BG616_15545 (OEI75531.1): two-component system sensor histidine kinase DcuS. predicted role: regulatory
- BG616_15550 (OEI75532.1): two-component system response regulator DcuR. predicted role: regulatory
- BG616_15555 (OEI75533.1): BMP family ABC transporter substrate-binding protein
- BG616_15560 (OEI75534.1): heme ABC transporter ATP-binding protein. predicted role: transport
- BG616_15565 (OEI75535.1): branched-chain amino acid ABC transporter permease. predicted role: transport
- BG616_15570 (OEI75536.1): sugar ABC transporter permease
- BG616_15575 (OEI75537.1): malate permease
- BG616_15580 (OEI75538.1): hypothetical protein
- BG616_15585 (OEI75539.1): Na+/H+ antiporter subunit A
- BG616_15590 (OEI75540.1): Na(+)/H(+) antiporter subunit B
- BG616_15595 (OEI75541.1): Na(+)/H(+) antiporter subunit C
- BG616_15600 (OEI75542.1): Na+/H+ antiporter subunit D
- BG616_15605 (OEI75543.1): cation:proton antiporter
- BG616_15610 (OEI75544.1): Na(+)/H(+) antiporter subunit F
- BG616_15615 (OEI75545.1): Na+/H+ antiporter subunit G
- BG616_15620 (OEI75546.1): esterase. predicted role: biosynthetic, additional
- BG616_15625 (OEI75547.1): DNA-binding response regulator. predicted role: regulatory
- BG616_15630 (OEI75548.1): histidine kinase. predicted role: regulatory
- BG616_15635 (OEI75549.1): competence protein ComX
- BG616_15640 (OEI75550.1): isoprenyl transferase
- BG616_15645 (OEI75551.1): Degradation enzyme regulation protein DegQ
- BG616_15650 (OEI75552.1): hypothetical protein
- BG616_15655 (OEI75553.1): hypothetical protein
- BG616_15660 (OEI75554.1): nicotinate phosphoribosyltransferase
- BG616_15665 (OEI75555.1): isochorismatase. predicted role: biosynthetic, additional
- BG616_15670 (OEI75556.1): hypothetical protein
- BG616_15675 (OEI75557.1): hypothetical protein
- BG616_15680 (OEI76671.1): spore gernimation protein
- BG616_15685 (OEI75558.1): AI-2E family transporter
- BG616_15690 (OEI75559.1): hypothetical protein
- BG616_15695 (OEI75560.1): hypothetical protein
- BG616_15700 (OEI75561.1): phosphohydrolase
- BG616_15705 (OEI75562.1): short-chain dehydrogenase. predicted role: biosynthetic, additional
- BG616_15710 (OEI76672.1): type VII secretion protein EssA
- BG616_15715 (OEI75563.1): type VII secretion protein EsaA
- BG616_15720 (OEI75564.1): type VII secretion protein EssC
- BG616_15725 (OEI75565.1): type VII secretion protein EssB
- BG616_15730 (OEI75566.1): ubiquitin
- BG616_15735 (OEI75567.1): hypothetical protein
- BG616_15740 (OEI75568.1): PucR family transcriptional regulator
- BG616_15745 (OEI75569.1): alanine dehydrogenase. predicted role: biosynthetic, additional; domains 2-Hacid_dh_C
- BG616_15750 (OEI75570.1): hypothetical protein
- BG616_15755 (OEI75571.1): protein mbtH. predicted role: biosynthetic, additional
- BG616_15760 (OEI75572.1): non-ribosomal peptide synthetase. predicted role: biosynthetic; domain order Condensation_Starter - AMP-binding - PCP - Condensation_LCL - AMP-binding - PCP - Thioesterase
- BG616_15765 (OEI75573.1): isochorismatase. predicted role: biosynthetic, additional; domain order PP-binding
- BG616_15770 (OEI75574.1): (2,3-dihydroxybenzoyl)adenylate synthase. predicted role: biosynthetic, additional; domain order AMP-binding
- BG616_15775 (OEI75575.1): isochorismate synthase. predicted role: biosynthetic; domains EntC
- BG616_15780 (OEI75576.1): 2,3-dihydro-2,3-dihydroxybenzoate dehydrogenase. predicted role: biosynthetic; domain order PKS_KR
- BG616_15785 (OEI75577.1): enterobactin esterase. predicted role: biosynthetic, additional; domains Peptidase_S9
- BG616_15790 (OEI75578.1): oxidoreductase
- BG616_15795 (OEI75579.1): BioY family transporter
- BG616_15800 (OEI75580.1): sodium:proton antiporter
- BG616_15805 (OEI75581.1): leucyl aminopeptidase
- BG616_15810 (OEI75582.1): hypothetical protein
- BG616_15815 (OEI75583.1): hypothetical protein
- BG616_15820 (OEI75584.1): hypothetical protein
- BG616_15825 (OEI75585.1): hypothetical protein
- BG616_15830 (OEI76673.1): NADH dehydrogenase. predicted role: biosynthetic, additional; domains Pyr_redox_2
- BG616_15835 (OEI75586.1): ferredoxin--NADP(+) reductase. predicted role: biosynthetic, additional; domains Pyr_redox_2
- BG616_15840 (OEI75587.1): hypothetical protein
- BG616_15845 (OEI75588.1): GMP reductase
- BG616_15850 (OEI75589.1): protease
- BG616_15855 (OEI75590.1): GNAT family N-acetyltransferase
- BG616_15860 (OEI75591.1): hypothetical protein
- BG616_15865 (OEI75592.1): diaminopimelate epimerase
- BG616_15870 (OEI75593.1): transporter
- BG616_15875 (OEI75594.1): hypothetical protein
- BG616_15880 (OEI75595.1): NADH dehydrogenase. predicted role: biosynthetic, additional; domains Pyr_redox_2
- BG616_15885 (OEI75596.1): disulfide oxidoreductase
- BG616_15890 (OEI75597.1): hypothetical protein
- BG616_15895 (OEI75598.1): peptidase. predicted role: biosynthetic, additional; domains PF00561, Peptidase_S9
- BG616_15900 (OEI75599.1): homoserine kinase
- BG616_15905 (OEI76674.1): threonine synthase. predicted role: biosynthetic, additional; domains PALP
- BG616_15910 (OEI75600.1): homoserine dehydrogenase
- BG616_15915 (OEI75601.1): spore coat protein YutH
- BG616_15920 (OEI75602.1): phosphatidylglycerophosphatase A
- BG616_15925 (OEI75603.1): HAD family hydrolase
- BG616_15930 (OEI75604.1): hypothetical protein
- BG616_15935 (OEI75605.1): hypothetical protein
- BG616_15940 (OEI75606.1): hypothetical protein
- BG616_15945 (OEI75607.1): lipoyl synthase. predicted role: biosynthetic, additional; domains PF04055
- BG616_15950 (OEI75608.1): peptidase M23
- BG616_15955 (OEI75609.1): sporulation protein YunB
- BG616_15960 (OEI75610.1): hypothetical protein
- BG616_15965 (OEI75611.1): bifunctional metallophosphatase/5'-nucleotidase. predicted role: biosynthetic, additional
- BG616_15970 (OEI75612.1): hypothetical protein
- BG616_15975 (OEI76675.1): hypothetical protein
- BG616_15980 (OEI75613.1): hypothetical protein
- BG616_15985 (OEI75614.1): allantoinase
- BG616_15990 (OEI75615.1): PucR family transcriptional regulator
- BG616_15995 (OEI76676.1): Uric acid permease PucJ
- BG616_16000 (OEI75616.1): xanthine permease
- BG616_16005: uricase
- BG616_16010 (OEI75617.1): hydroxyisourate hydrolase
- BG616_16015 (OEI75618.1): RNA polymerase subunit sigma-24. predicted role: regulatory
- BG616_16020 (OEI75619.1): hypothetical protein
- BG616_16025 (OEI75620.1): hypothetical protein
- BG616_16030 (OEI75621.1): hypothetical protein. predicted role: biosynthetic; domains Lant_dehydr_C
- BG616_16035 (OEI75622.1): lantibiotic dehydratase. predicted role: biosynthetic; domains Lant_dehydr_N
- BG616_16040 (OEI75623.1): cyclic nucleotide-binding protein. predicted role: biosynthetic, additional; domains Stand_Alone_Lasso_RRE, PF05402
- BG616_16045 (OEI76677.1): dehydrogenase. predicted role: biosynthetic; domains PF00881
- BG616_16050 (OEI75624.1): hypothetical protein. predicted role: biosynthetic; domains PF00881
- BG616_16055 (OEI75625.1): hypothetical protein
- BG616_16060 (OEI75626.1): hypothetical protein. predicted role: biosynthetic; domains YcaO, TIGR03604
- BG616_16065 (OEI75627.1): transcriptional regulator
- BG616_16070 (OEI75628.1): ABC transporter. predicted role: transport
- BG616_16075: ABC transporter
- BG616_16080 (OEI75629.1): sporulation protein YjcZ
- BG616_16085 (OEI75630.1): xanthine dehydrogenase subunit E
- BG616_16090 (OEI75631.1): xanthine dehydrogenase subunit D. predicted role: biosynthetic, additional
- BG616_16095 (OEI75632.1): xanthine dehydrogenase subunit C
- BG616_16100 (OEI75633.1): xanthine dehydrogenase accessory protein PucB. predicted role: biosynthetic, additional; domains NTP_transf_3
- BG616_16105 (OEI75634.1): xanthine dehydrogenase
- BG616_16110 (OEI75635.1): aminotransferase V. predicted role: biosynthetic, additional; domain order Aminotran_5
- BG616_16115 (OEI75636.1): allantoate amidohydrolase
- BG616_16120: hypothetical protein
- BG616_16125 (OEI75637.1): ribonuclease
- BG616_16130 (OEI75638.1): glycerol-3-phosphate ABC transporter ATP-binding protein. predicted role: transport
- BG616_16135 (OEI75639.1): GntR family transcriptional regulator. predicted role: regulatory
- BG616_16140 (OEI75640.1): fructoselysine 6-kinase. predicted role: biosynthetic, additional
- BG616_16145 (OEI75641.1): ABC transporter permease. predicted role: transport
- BG616_16150 (OEI75642.1): ABC transporter permease. predicted role: transport
- BG616_16155 (OEI75643.1): sugar ABC transporter substrate-binding protein. predicted role: biosynthetic, additional
- BG616_16160 (OEI75644.1): fructosamine deglycase
- BG616_16165 (OEI75645.1): nucleotide excision repair endonuclease
- BG616_16170 (OEI75646.1): oxidoreductase. predicted role: biosynthetic, additional; domains DAO
- BG616_16175 (OEI75647.1): spore protein
- BG616_16180 (OEI75648.1): hypothetical protein
- BG616_16185 (OEI75649.1): hypothetical protein
- BG616_16190 (OEI75650.1): hypothetical protein
- BG616_16195 (OEI75651.1): hypothetical protein
- BG616_16200 (OEI75652.1): hypothetical protein
- BG616_16205 (OEI75653.1): hypothetical protein
- BG616_16210 (OEI76678.1): recombinase XerC
- BG616_16215 (OEI75654.1): Fe-S cluster assembly protein SufB
- BG616_16220 (OEI75655.1): SUF system NifU family Fe-S cluster assembly protein
- BG616_16225 (OEI75656.1): cysteine desulfurase. predicted role: biosynthetic, additional; domain order Aminotran_5
- BG616_16230 (OEI75657.1): Fe-S cluster assembly protein SufD
- BG616_16235 (OEI75658.1): Fe-S cluster assembly ATPase SufC. predicted role: transport
- BG616_16240 (OEI75659.1): hypothetical protein
- BG616_16245 (OEI75660.1): hypothetical protein
- BG616_16250 (OEI75661.1): methionine ABC transporter substrate-binding protein
- BG616_16255 (OEI75662.1): methionine ABC transporter permease. predicted role: transport
- BG616_16260 (OEI75663.1): methionine ABC transporter ATP-binding protein. predicted role: transport
- BG616_16265 (OEI75664.1): hypothetical protein
- BG616_16270 (OEI75665.1): thiol reductase thioredoxin
- BG616_16275 (OEI75666.1): hypothetical protein
- BG616_16280 (OEI75667.1): hypothetical protein
- BG616_16285 (OEI75668.1): glycine cleavage system protein H
- BG616_16290 (OEI75669.1): hypothetical protein
- BG616_16295 (OEI75670.1): acyl-CoA dehydrogenase. predicted role: biosynthetic, additional; domains Acyl-CoA_dh_N, Acyl-CoA_dh_M, Acyl-CoA_dh_1
- BG616_16300 (OEI75671.1): acetyl-CoA acetyltransferase. predicted role: biosynthetic, additional; domains ketoacyl-synt
- BG616_16305 (OEI76679.1): 3-hydroxyacyl-CoA dehydrogenase. predicted role: biosynthetic, additional; domain order ECH
- BG616_16310 (OEI75672.1): hypothetical protein
- BG616_16315 (OEI75673.1): proline dehydrogenase
- BG616_16320 (OEI75674.1): hypothetical protein
- BG616_16325 (OEI75675.1): hypothetical protein
- BG616_16330 (OEI75676.1): MarR family transcriptional regulator. predicted role: regulatory
- BG616_16335 (OEI76680.1): MFS transporter. predicted role: transport
- BG616_16340 (OEI75677.1): tautomerase
- BG616_16345 (OEI75678.1): 3-ketoacyl-ACP reductase. predicted role: biosynthetic, additional; domain order PKS_KR
- BG616_16350 (OEI75679.1): LysR family transcriptional regulator. predicted role: regulatory
- BG616_16355 (OEI76681.1): hypothetical protein
- BG616_16360 (OEI75680.1): ABC transporter. predicted role: transport
- BG616_16365 (OEI75681.1): hypothetical protein
- BG616_16370 (OEI75682.1): oligoendopeptidase
- BG616_16375 (OEI75683.1): short-chain dehydrogenase. predicted role: biosynthetic, additional; domain order PKS_KR
- BG616_16380 (OEI75684.1): DNA starvation/stationary phase protection protein
- BG616_16385 (OEI75685.1): serine protease
- BG616_16390 (OEI75686.1): DNA-binding response regulator. predicted role: regulatory
- BG616_16395 (OEI75687.1): two-component sensor histidine kinase. predicted role: regulatory
- BG616_16400 (OEI75688.1): hypothetical protein
- BG616_16405 (OEI75689.1): TetR family transcriptional regulator. predicted role: regulatory
- BG616_16410 (OEI75690.1): fumarate hydratase, class II. predicted role: biosynthetic, additional
- BG616_16415 (OEI75691.1): hypothetical protein
- BG616_16420 (OEI75692.1): spore gernimation protein
- BG616_16425 (OEI75693.1): spore gernimation protein
- BG616_16430 (OEI75694.1): spore gernimation protein
- BG616_16435 (OEI75695.1): DNA-binding response regulator. predicted role: regulatory
- BG616_16440 (OEI75696.1): histidine kinase. predicted role: regulatory
- BG616_16445 (OEI75697.1): hypothetical protein
- BG616_16450 (OEI75698.1): protein liaG
- BG616_16455 (OEI75699.1): protein LiaH
- BG616_16460 (OEI75700.1): protein liaI
- BG616_16465 (OEI75701.1): MFS transporter. predicted role: transport
- BG616_16470 (OEI75702.1): ATP:cob(I)alamin adenosyltransferase
- BG616_16475 (OEI75703.1): iron ABC transporter ATP-binding protein. predicted role: transport
- btuC (BG616_16480, OEI75704.1): ABC transporter permease. predicted role: transport
- BG616_16485 (OEI75705.1): iron ABC transporter substrate-binding protein. predicted role: transport
- BG616_16490 (OEI75706.1): oxidoreductase. predicted role: biosynthetic, additional; domain order PKS_KR
- BG616_16495 (OEI75707.1): sugar lactone lactonase YvrE
- BG616_16500 (OEI75708.1): two-component sensor histidine kinase. predicted role: regulatory
- BG616_16505 (OEI75709.1): DNA-binding response regulator. predicted role: regulatory
- BG616_16510 (OEI75710.1): hypothetical protein
- BG616_16515 (OEI75711.1): RNA polymerase subunit sigma-70
- BG616_16520 (OEI75712.1): YvrJ family protein
- BG616_16525 (OEI75713.1): oxalate decarboxylase
- BG616_16530 (OEI75714.1): hypothetical protein
- BG616_16535 (OEI75715.1): peptide ABC transporter permease
- BG616_16540 (OEI75716.1): macrolide ABC transporter ATP-binding protein. predicted role: transport
- BG616_16545 (OEI75717.1): transporter. predicted role: transport
- fecE (BG616_16550, OEI75718.1): iron-dicitrate transporter ATP-binding subunit. predicted role: transport
- BG616_16555 (OEI75719.1): iron ABC transporter permease. predicted role: transport
- BG616_16560 (OEI76682.1): ferrichrome ABC transporter permease. predicted role: transport
- BG616_16565 (OEI75720.1): iron(3+)-hydroxamate-binding protein fhuD. predicted role: transport
- BG616_16570 (OEI75721.1): hypothetical protein
- BG616_16575 (OEI75722.1): arginine:ornithine antiporter. predicted role: biosynthetic, additional
- BG616_16580 (OEI75723.1): small, acid-soluble spore protein, SspJ family
- BG616_16585 (OEI75724.1): hypothetical protein
- BG616_16590 (OEI75725.1): hypothetical protein
- BG616_16595 (OEI76683.1): hypothetical protein
- BG616_16600 (OEI75726.1): molybdate ABC transporter substrate-binding protein. predicted role: biosynthetic, additional
- BG616_16605 (OEI75727.1): molybdenum ABC transporter permease subunit. predicted role: transport
- BG616_16610 (OEI75728.1): glyoxal reductase. predicted role: biosynthetic, additional
- BG616_16615 (OEI75729.1): stress protein
- BG616_16620 (OEI75730.1): Na+/H+ antiporter
- BG616_16625 (OEI75731.1): sulfite reductase subunit beta
- BG616_16630: sulfite reductase [NADPH] flavoprotein, alpha-component
- BG616_16635 (OEI75732.1): helicase
- BG616_16640 (OEI75733.1): hypothetical protein
- BG616_16645 (OEI75734.1): 2-oxoglutarate dehydrogenase
- BG616_16650 (OEI75735.1): dihydroneopterin aldolase
- BG616_16655 (OEI75736.1): cadmium-translocating P-type ATPase. predicted role: other
- BG616_16660 (OEI75737.1): copper-translocating P-type ATPase. predicted role: other
- BG616_16665 (OEI75738.1): copper resistance protein CopZ
- BG616_16670 (OEI75739.1): transcriptional regulator
- BG616_16675 (OEI75740.1): oxidoreductase. predicted role: biosynthetic, additional
- BG616_16680 (OEI75741.1): FMN-dependent NADH-azoreductase
- BG616_16685 (OEI75742.1): hypothetical protein
- BG616_16690 (OEI75743.1): hypothetical protein
- BG616_16695 (OEI76684.1): hypothetical protein
- BG616_16700 (OEI75744.1): TetR family transcriptional regulator. predicted role: regulatory
- BG616_16705 (OEI75745.1): 3-oxoacyl-ACP reductase. predicted role: biosynthetic, additional; domain order PKS_KR
- BG616_16715 (OEI75746.1): SsrA-binding protein
- BG616_16720 (OEI75747.1): ribonuclease R
- BG616_16725 (OEI75748.1): carboxylesterase
- BG616_16730 (OEI75749.1): preprotein translocase subunit SecG
- BG616_16735 (OEI75750.1): alpha/beta hydrolase. predicted role: biosynthetic, additional; domains PF00561, Abhydrolase_6
- BG616_16740 (OEI76685.1): transcriptional regulator
- BG616_16745 (OEI75751.1): transcriptional regulator. predicted role: other
- BG616_16750 (OEI75752.1): transcriptional regulator. predicted role: other
- BG616_16755 (OEI75753.1): MarR family transcriptional regulator. predicted role: regulatory
- BG616_16760 (OEI75754.1): chemotaxis protein. predicted role: other
- BG616_16765 (OEI75755.1): amino acid ABC transporter permease. predicted role: transport
- BG616_16770 (OEI75756.1): glycine/betaine ABC transporter substrate-binding protein
- BG616_16775 (OEI75757.1): choline ABC transporter permease. predicted role: transport
- BG616_16780 (OEI75758.1): glycine/betaine ABC transporter ATP-binding protein. predicted role: transport
- BG616_16785 (OEI75759.1): MarR family transcriptional regulator
- BG616_16790 (OEI75760.1): amino acid ABC transporter permease. predicted role: transport
- BG616_16795 (OEI75761.1): glycine/betaine ABC transporter substrate-binding protein
- BG616_16800 (OEI75762.1): choline ABC transporter permease. predicted role: transport
- BG616_16805 (OEI75763.1): glycine/betaine ABC transporter ATP-binding protein. predicted role: transport
- BG616_16810 (OEI75764.1): MarR family transcriptional regulator
- BG616_16815 (OEI75765.1): hypothetical protein
- BG616_16820 (OEI75766.1): hypothetical protein
- BG616_16825 (OEI75767.1): hypothetical protein
- BG616_16830 (OEI75768.1): GNAT family N-acetyltransferase
- BG616_16835 (OEI75769.1): phosphopyruvate hydratase
- BG616_16840 (OEI75770.1): phosphoglycerate mutase (2,3-diphosphoglycerate-independent)
- BG616_16845 (OEI75771.1): triose-phosphate isomerase
- BG616_16850 (OEI75772.1): phosphoglycerate kinase
- BG616_16855: hypothetical protein
- BG616_16860 (OEI75773.1): type I glyceraldehyde-3-phosphate dehydrogenase
- BG616_16865 (OEI75774.1): hypothetical protein
- BG616_16870 (OEI75775.1): MFS transporter. predicted role: transport
- BG616_16875 (OEI75776.1): GntR family transcriptional regulator. predicted role: regulatory
- BG616_16880 (OEI75777.1): luciferase. predicted role: other
- BG616_16885 (OEI75778.1): transcriptional regulator. predicted role: regulatory
- BG616_16890 (OEI75779.1): hypothetical protein. predicted role: transport
- BG616_16895 (OEI75780.1): amino acid permease. predicted role: biosynthetic, additional
- BG616_16900 (OEI75781.1): glycosylase
- BG616_16905 (OEI75782.1): lactate utilization protein C
- BG616_16910 (OEI75783.1): iron-sulfur cluster-binding protein
- BG616_16915 (OEI75784.1): Fe-S oxidoreductase. predicted role: other
- BG616_16920 (OEI75785.1): DNA-binding response regulator. predicted role: regulatory
- BG616_16925 (OEI75786.1): two-component sensor histidine kinase. predicted role: regulatory
- BG616_16930 (OEI75787.1): ABC transporter permease. predicted role: transport
- BG616_16935 (OEI75788.1): ABC transporter ATP-binding protein. predicted role: transport
- BG616_16940 (OEI75789.1): sigma factor SigB regulation protein RsbQ. predicted role: biosynthetic, additional; domains Abhydrolase_6, PF00561